# Adenylate kinase (adk, b0474, UniProt P69441); also called AK, ATP-AMP transphosphorylase

Organism: Escherichia coli K-12 MG1655
EC: 2.7.4.3
Location: Cytoplasm
General function: Involved in ATP binding
Specific function: Catalyzes the reversible transfer of the terminal phosphate group between ATP and AMP. This small ubiquitous enzyme involved in the energy metabolism and nucleotide synthesis, is essential for maintenance and cell growth

## Pathways
purine nucleotides de novo biosynthesis (PW000910); purine nucleotides de novo biosynthesis 1435709748 (PW000960); purine nucleotides de novo biosynthesis 2 (PW002033)

## Reactions
Adenosine triphosphate + dGDP <=> ADP + dGTP (R01857; PMID 21988831)
Adenosine triphosphate + dCDP <=> ADP + dCTP (R02326; PMID 21988831)
Adenosine triphosphate + dADP <=> ADP + dATP (R01137; PMID 21988831)
Adenosine monophosphate => Adenosine triphosphate + Adenosine diphosphate + ADP

## Metabolites
Adenosine; Adenosine monophosphate; Adenosine triphosphate; ADP; CDP; Cytidine triphosphate; dADP; dATP; dCDP; dCTP; Deoxyadenosine monophosphate; Deoxyuridine triphosphate; dGDP; dGTP; dTDP; dUDP; Guanosine diphosphate; Guanosine triphosphate; Hydrogen ion; IDP; Inosine triphosphate; Thymidine 5'-triphosphate; Uridine 5'-diphosphate; Uridine triphosphate

## Gene Ontology
Function: adenyl nucleotide binding; adenyl ribonucleotide binding; adenylate kinase activity; ATP binding; binding; catalytic activity; kinase activity; nucleobase, nucleoside, nucleotide kinase activity; nucleoside binding; nucleotide kinase activity; phosphotransferase activity, phosphate group as acceptor; purine nucleoside binding; transferase activity; transferase activity, transferring phosphorus-containing groups
Process: cellular nitrogen compound metabolic process; metabolic process; nitrogen compound metabolic process; nucleobase, nucleoside, nucleotide and nucleic acid metabolic process

## References
PMID 3299380, PMID 7937733, PMID 9278503, PMID 2997739, PMID 16738553, PMID 9298646, PMID 2051480, PMID 8805521, PMID 1548697, PMID 8451239, PMID 10398370, PMID 2844237, PMID 2223776, PMID 9600841, PMID 18723842